# Fusidic acid (USAN/INN)
KEGG drug D04281

Properties
Formula: C31H48O6
Exact mass: 516.3451
Mol weight: 516.71
Source: Fusidium coccineum

Efficacy
Antibacterial, Protein biosynthesis inhibitor

Classification
Anatomical Therapeutic Chemical (ATC) classification > D DERMATOLOGICALS > D06 ANTIBIOTICS AND CHEMOTHERAPEUTICS FOR DERMATOLOGICAL USE > D06A ANTIBIOTICS FOR TOPICAL USE > D06AX Other antibiotics for topical use > D06AX01 Fusidic acid
Anatomical Therapeutic Chemical (ATC) classification > D DERMATOLOGICALS > D09 MEDICATED DRESSINGS > D09A MEDICATED DRESSINGS > D09AA Medicated dressings with antiinfectives > D09AA02 Fusidic acid
Anatomical Therapeutic Chemical (ATC) classification > J ANTIINFECTIVES FOR SYSTEMIC USE > J01 ANTIBACTERIALS FOR SYSTEMIC USE > J01X OTHER ANTIBACTERIALS > J01XC Steroid antibacterials > J01XC01 Fusidic acid
Anatomical Therapeutic Chemical (ATC) classification > S SENSORY ORGANS > S01 OPHTHALMOLOGICALS > S01A ANTIINFECTIVES > S01AA Antibiotics > S01AA13 Fusidic acid
Antimicrobials > Antibacterials > Protein biosynthesis inhibitor > Other protein biosynthesis inhibitor

Comment
Natural product
Steroid
Same as: C06694
ATC code: D06AX01 D09AA02 J01XC01 S01AA13
Chemical structure group: DG00398
Product (DG00398): D00213<JP>

Cross-references
CAS: 6990-06-3
PubChem: 47206215
PDB-CCD: FUA[PDBj]
LigandBox: D04281
NIKKAJI: J16.166G
